MNXR159696: (R)-2-Methylmalate hydro-lyase (2-methylmaleate-forming)

Reaction: 2-Methylmaleate + H2O = (R)-2-Methylmalate
Not balanced or not checked.
Compounds:
- 2-Methylmaleate (MNXM1091718; biggM:2mm)
- H2O (WATER; mnx:WATER), H2O, charge 0, SMILES [H]O[H]
- (R)-2-Methylmalate (MNXM1091719; biggM:2mm__R)

The same reaction in each source database:
- BiGG MMHL ((R)-2-Methylmalate hydro-lyase (2-methylmaleate-forming)): (R)-2-Methylmalate = H2O H2O + 2-Methylmaleate
